MNXR102299: Cytochrome p450 leukotriene B4

Reaction: 2 W-carboxy leukotriene B4 + 2 NADP(+) + 4 H2O = 2 20-hydroxy-leukotriene B4 + 3 O2 + 2 NADPH
Mass and charge balanced.
Compounds:
- W-carboxy leukotriene B4 (MNXM22450; biggM:leuktrB4wcooh), C20H28O6, charge -2, SMILES O=C([O-])CCCC/C=C\C[C@@H](O)/C=C/C=C/C=C\[C@@H](O)CCCC(=O)[O-]
- NADP(+) (MNXM5; chebi:58349), C21H25N7O17P3, charge -3, SMILES NC(=O)C1=CC=C[N+]([C@@H]2O[C@H](COP(=O)([O-])OP(=O)([O-])OC[C@H]3O[C@@H](N4C=NC5=C4N=CN=C5N)[C@H](OP(=O)([O-])[O-])[C@@H]3O)[C@@H](O)[C@H]2O)=C1
- H2O (WATER; mnx:WATER), H2O, charge 0, SMILES [H]O[H]
- 20-hydroxy-leukotriene B4 (MNXM727151; chebi:57460), C20H31O5, charge -1, SMILES O=C([O-])CCC[C@H](O)/C=C\C=C\C=C\[C@H](O)C/C=C\CCCCCO
- O2 (MNXM735438; chebi:15379), O2, charge 0, SMILES O=O
- NADPH (MNXM738702; chebi:57783), C21H26N7O17P3, charge -4, SMILES NC(=O)C1=CN([C@@H]2O[C@H](COP(=O)([O-])OP(=O)([O-])OC[C@H]3O[C@@H](N4C=NC5=C4N=CN=C5N)[C@H](OP(=O)([O-])[O-])[C@@H]3O)[C@@H](O)[C@H]2O)C=CC1

The same reaction in each source database:
- BiGG P450LTB4r (Cytochrome p450 leukotriene B4): 2 H2O H2O + Nicotinamide adenine dinucleotide phosphate + W-carboxy leukotriene B4 = Nicotinamide adenine dinucleotide phosphate - reduced + 1.5 O2 O2 + W-hydroxyl leukotriene B4
